ModelSEED biochemistry: compounds

1H-indole-3-ethanol, 5-methoxy- (cpd23195): formula C11H13NO2, charge 0, mass 191.0; SMILES COc1ccc2[nH]cc(CCO)c2c1; InChIKey QLWKTGDEPLRFAT-UHFFFAOYSA-N; synonyms 5-methoxy-1H-indole-3-ethanol; 5-methoxyindole-3-ethanol; 5-methoxytryptophol; indole-3-ethanol, 5-methoxy-; methoxytryptophol; MetaCyc CPD-12021; reaction: 5-methoxyindoleacetaldehyde + Donor-H2 <=> Acceptor + 1H-indole-3-ethanol, 5-methoxy- (rxn21370)
AMK (cpd23196): formula C12H16N2O3, charge 0, mass 236.0; SMILES COc1ccc(N)c(C(=O)CCNC(C)=O)c1; InChIKey RJQIZOKNUKRKTP-UHFFFAOYSA-N; synonyms N-[3-(2-amino-5-methoxyphenyl]-3-oxopropyl]acetamide; N-acetyl-5-methoxykynuramine; N-acetyl-5-methoxykynurenamine; N(gamma)-acetyl-5-methoxykynurenamine; acetamide, N-(3-(2-amino-5-methoxyphenyl)-3-oxopropyl)-; MetaCyc CPD-12023; reaction: H2O + Formyl-N-acetyl-5-methoxykynurenamine => Formate + H+ + AMK (rxn21374)
GlcNAc-(1->4)-MurNAc(oyl-L-Ala-gamma-D-Glu-L-Lys-D-Ala)-diphosphoundecaprenol (cpd23197): formula C91H148N7O25P2, charge -3, mass 1803.0; SMILES CC(=O)N[C@H]1[C@@H](O[C@H]2[C@H](O[C@H](C)C(=O)N[C@@H](C)C(=O)N[C@H](CCC(=O)[O-])C(=O)N[C@@H](CCCC[NH3+])C(=O)N[C@H](C)C(=O)[O-])[C@@H](NC(C)=O)[C@@H](OP(=O)([O-])OP(=O)([O-])OC/C=C(/C)CC/C=C(/C)CC/C=C(/C)CC/C=C(/C)CC/C=C(/C)CC/C=C(/C)CC/C=C(/C)CC/C=C(/C)CC/C=C(\C)CC/C=C(\C)CCC=C(C)C)O[C@@H]2CO)O[C@H](CO)[C@@H](O)[C@@H]1O; InChIKey DUBDBTMGOKVITM-VAWDPZMASA-K; synonyms N-acetyl-muramoyl-(tetrapeptide)-N-acetylglucosamine-diphosphoundecaprenol; N-acetylmuramoyl-L-alanyl-D-glutamyl-L-lysyl-D-alanyl-diphosphoundecaprenyl-N-acetylglucosamine; undecaprenyl-pyrophosphoryl-MurNAc-(tetrapeptide)-N-acetylglucosamine; MetaCyc CPD-12027
beta-D-Galf-(1->6)-beta-D-Galf-(1->5)-beta-D-Galf-Rha-GlcNAc-P-P-C50 (cpd23201): formula C82H135NO31P2, charge -2, mass 1693.0; SMILES CC(=O)N[C@H]1[C@H](OP(=O)([O-])OP(=O)([O-])OC/C=C(/C)CC/C=C(/C)CC/C=C(/C)CC/C=C(/C)CC/C=C(/C)CC/C=C(/C)CC/C=C(/C)CC/C=C(/C)CC/C=C(\C)CCC=C(C)C)O[C@H](CO)[C@@H](O[C@@H]2O[C@@H](C)[C@H](O[C@@H]3OC([C@@H](CO)O[C@@H]4OC([C@H](O)CO[C@@H]5OC([C@H](O)CO)[C@H](O)[C@H]5O)[C@H](O)[C@H]4O)[C@H](O)[C@H]3O)[C@@H](O)[C@H]2O)[C@@H]1O; InChIKey LPTDBNUBCLDANU-QVJGQXIASA-L; synonyms beta-D-Galf-(1->6)-beta-D-Galf-(1->5)-beta-D-Galf-rhamnosyl-N-acetyl-glucosaminyl-decaprenyl diphosphate; MetaCyc CPD-12031
QVE (cpd23205): formula C15H10O5, charge 0, mass 270.0; SMILES O=C1/C(=C/Oc2ccc(O)cc2)Oc2cc(O)ccc21; InChIKey FWGBWKVDBZNNET-ZSOIEALJSA-N; synonyms 6-hydroxy-2-(4-hydroxy-phenoxymethylene)-benzofuran-3-one; quinol vinyl ether; MetaCyc CPD-12038; reaction: QVE => H+ + phenoxy radical VII (rxn19204)
3-(2-aminoethyl)-6-methoxyindole (cpd23215): formula C11H15N2O, charge 1, mass 190.0; SMILES COc1ccc2c(CC[NH3+])c[nH]c2c1; InChIKey VOCGEKMEZOPDFP-UHFFFAOYSA-O; synonyms 6-methoxytryptamine; MetaCyc CPD-12053
mycobactin M (cpd23220): formula C27H35N5O11, charge 0, mass 591.0; SMILES O=CC(=O)N(O)CCCCC(NC(=O)C1CO/C(=C2/C=CC=CC2=O)N1)C(=O)OCCC(=O)NC1CCCCN(O)C1=O; InChIKey LTLRSSODKMOQEA-UQQQWYQISA-N; MetaCyc CPD-12069
mycobactin P (cpd23221): formula C47H75N5O10, charge 0, mass 869.0; SMILES CCCCCCCCCCCCCCC/C=C/C(=O)N(O)CCCCC(NC(=O)C1CO/C(=C2\C(=O)C=CC=C2C)N1)C(=O)OC(CC)C(C)C(=O)NC1CCCCN(O)C1=O; InChIKey AJNSBBWGTPIBLK-LPUVFJNISA-N; MetaCyc CPD-12072
D-arabitol 5-phosphate (cpd23223): formula C5H11O8P, charge -2, mass 232.0; SMILES O=P([O-])([O-])OC[C@@H](O)[C@@H](O)[C@H](O)CO; InChIKey VJDOAZKNBQCAGE-WDCZJNDASA-L; synonyms D-arabitinol 5-phosphate; MetaCyc CPD-12080; reaction: NAD + D-arabitol 5-phosphate <=> NADH + H+ + D-Ribulose5-phosphate (rxn21404)
enantio-pyochelin (cpd23233): formula C14H15N2O3S2, charge -1, mass 324.0; SMILES CN1[C@@H](C(=O)[O-])CS[C@H]1[C@@H]1CSC(c2ccccc2O)=N1; InChIKey NYBZAGXTZXPYND-CWSCBRNRSA-M; MetaCyc CPD-12093
(S)-4-amino-4,5-dihydro-2-thiophenecarboxylate (cpd23261): formula C5H7NO2S, charge 0, mass 145.0; SMILES [NH3+][C@H]1C=C(C(=O)[O-])SC1; InChIKey UPSMRUXNZUWKMB-VKHMYHEASA-N; synonyms (S)-4-amino-4,5-dihydro-2-thiophenecarboxylic acid; SADTA; MetaCyc CPD-12132
3-(4-5-dimethyl-2-thiazolyl)-2,5-diphenyl-2H-tetrazolium bromide (cpd23262): formula C18H16N5S, charge 1, mass 334.0; SMILES Cc1nc(-[n+]2nc(-c3ccccc3)nn2-c2ccccc2)sc1C; InChIKey FTZIQBGFCYJWKA-UHFFFAOYSA-N; synonyms MTT; methylthiazolyltetrazolium bromide; MetaCyc CPD-12133
LTQ (cpd23269): formula C15H18N3O4R4, charge 1; SMILES *NC(=Cc1cc(O)c(O)cc1NCCCC[C@H]([NH2+]*)C(*)=O)C(*)=O; synonyms lysine tyrosylquinone; lysine tyrosylquinone cofactor; MetaCyc CPD-12143
TTQ (cpd23270): formula C22H18N4O4R4, charge 2; SMILES *[NH2+][C@@H](C=C1C(c2cc(O)c(O)c3[nH]cc(C[C@H]([NH2+]*)C(*)=O)c23)=Nc2ccccc21)C(*)=O; synonyms CPD-12145; tryptophan tryptophylquinone; MetaCyc CPD-12145; reaction: 2 O2 + 2 PEPTIDE-TRYPTOPHAN <=> 2 H2O + TTQ (rxn44599)
copper-complexed cysteinyltyrosyl radical (cpd23271): formula C12H13N2O3R4S, charge 2; SMILES *[NH2+][C@@H](CSc1cc(C[C@H]([NH2+]*)C(*)=O)ccc1[O])C(*)=O; synonyms CPD-12146; copper-complexed cysteinyltyrosyl radical cofactor; MetaCyc CPD-12146; reaction: PROT-CYS + Protein-Tyrosines <=> 3 H+ + copper-complexed cysteinyltyrosyl radical (rxn41074)
2,4,6-trinitrobenzene sulfonate (cpd23273): formula C6H2N3O9S, charge -1, mass 293.0; SMILES O=[N+]([O-])c1cc([N+](=O)[O-])c(S(=O)(=O)[O-])c([N+](=O)[O-])c1; InChIKey NHJVRSWLHSJWIN-UHFFFAOYSA-M; synonyms 2,4,6-trinitrobenzene sulphonate; 2,4,6-trinitrobenzene-1-sulfonic acid; TNBS; benzenesulfonic acid, 2,4,6-trinitro-; picryl sulfonic acid; picrylsulfonic Acid; trinitrobenzenesulfonic Acid; MetaCyc CPD-12153
24-alkyl sterol 1 (cpd23275): formula C28H44O, charge 0, mass 396.0; SMILES C=C(C)C/C=C/CC(C)C1CCC2C3=C(CCC21C)C1(C)CCC(O)CC1CC3; InChIKey VBNWAWCGTCKMJY-VOTSOKGWSA-N; MetaCyc CPD-12160; reaction: S-Adenosyl-L-methionine + 26,27-dehydrozymosterol => S-Adenosyl-homocysteine + H+ + 24-alkyl sterol 1 (rxn21490)
24-alkyl sterol 2 (cpd23276): formula C28H46O2, charge 0, mass 414.0; SMILES C=C(C)CC(O)CCC(C)C1CCC2C3=C(CCC21C)C1(C)CCC(O)CC1CC3; InChIKey YBLHASCZKLAOQF-UHFFFAOYSA-N; MetaCyc CPD-12161; reaction: 24-alkyl sterol 2 => Methanol + 26,27-dehydrozymosterol (rxn21491)
24-alkyl sterol 3 (cpd23277): formula C28H46O2, charge 0, mass 414.0; SMILES CC/C(=C/CC[C@@H](C)[C@H]1CC[C@H]2C3=C(CC[C@]12C)[C@@]1(C)CC[C@H](O)C[C@@H]1CC3)CO; InChIKey VEQLCAQNWTZKGV-WOBPUILZSA-N; synonyms 26-hydroxy-27-methyl-zymosterol; MetaCyc CPD-12162; reaction: 24-alkyl sterol 3 => Methanol + 26,27-dehydrozymosterol (rxn21492)
2-deoxy-alpha-D-ribose 5-phosphate (cpd23278): formula C5H9O7P, charge -2, mass 214.0; SMILES O=P([O-])([O-])OC[C@H]1O[C@H](O)C[C@@H]1O; InChIKey KKZFLSZAWCYPOC-LMVFSUKVSA-L; MetaCyc CPD-12166
CPD-12179 (cpd23282): formula C4H5O3, charge -1, mass 102.0; SMILES CC(C=O)C(=O)[O-]; InChIKey VOKUMXABRRXHAR-UHFFFAOYSA-M; synonyms 2-Methyl-3-oxopropanoate; 2-methyl-3-oxopropanoate; 3-Oxo-2-methylpropanoate; CH3-malonate-semialdehyde; Methylmalonate semialdehyde; methylmalonate semialdehyde; methylmalonate-semialdehyde; KEGG C00349; MetaCyc CPD-12179; ChEBI 57700; BiGG 2mop, mmtsa; obsolete
N-phenylbutanimide (cpd23283): formula C10H9NO2, charge 0, mass 175.0; SMILES Oc1ccc(O)n1-c1ccccc1; InChIKey ZSWKDJJTQKMHMJ-UHFFFAOYSA-N; synonyms N-phenylsuccinimide; alpha-phenylsuccinimide; succinanil; MetaCyc CPD-12182
1H-Phenalen-1-one, 2-methoxy-9-phenyl- (cpd23296): formula C20H14O2, charge 0, mass 286.0; SMILES COC1=Cc2cccc3ccc(-c4ccccc4)c(c23)C1=O; InChIKey NXRGWQRQXPUQSX-UHFFFAOYSA-N; synonyms 2-methoxy-9-phenyl-1H-phenalen-1-one; methoxyanigorufone; MetaCyc CPD-12209; reaction: 2-hydroxy-9-phenyl-phenalen-1-one <=> 1H-Phenalen-1-one, 2-methoxy-9-phenyl- (rxn21582)
aminoguanidine (cpd23297): formula CH7N4, charge 1, mass 74.0; SMILES NNC(N)=[NH2+]; InChIKey HAMNKKUPIHEESI-UHFFFAOYSA-O; synonyms aminoguanidinium; MetaCyc CPD-12210, CPD-21343
2-phenylethyl benzoate (cpd23299): formula C15H14O2, charge 0, mass 226.0; SMILES O=C(OCCc1ccccc1)c1ccccc1; InChIKey OSORMYZMWHVFOZ-UHFFFAOYSA-N; synonyms benzoic acid 2-phenylethyl ester; benzoic acid phenethyl ester; benzoic acid, 2-phenylethyl ester; benzoic acid, phenethyl ester; benzyl carbinyl benzoate; benzylcarbinyl benzoate; phenethyl alcohol, benzoate; phenethyl benzoate; MetaCyc CPD-12217; ChEBI 156233; reaction: Benzoyl-CoA + 2-phenylethanol <=> CoA + 2-phenylethyl benzoate (rxn21590)
beta-fenchocamphorone (cpd23305): formula C11H18O, charge 0, mass 166.0; SMILES CC1(C)CC2CC1C(C)(C)C2=O; InChIKey SGMAIFOCTCLBCB-UHFFFAOYSA-N; MetaCyc CPD-12225; reaction: 2 O2 + beta-fenchene => H2O + CO2 + beta-fenchocamphorone (rxn21599)
4-coumaroyl-3-hydroxyagmatine (cpd23309): formula C14H21N4O3, charge 1, mass 292.0; SMILES NC(=[NH2+])NCC(O)CCNC(=O)/C=C/c1ccc(O)cc1; InChIKey ZOASRUGREWIJSO-ZZXKWVIFSA-O; MetaCyc CPD-12237
D-2-hydroxyvalerate (cpd23312): formula C5H9O3, charge -1, mass 118.0; SMILES CCC[C@@H](O)C(=O)[O-]; InChIKey JRHWHSJDIILJAT-SCSAIBSYSA-M; synonyms (R)-2-hydroxypentanoate; MetaCyc CPD-12252
D-homoserine (cpd23314): formula C4H9NO3, charge 0, mass 119.0; SMILES [NH3+][C@H](CCO)C(=O)[O-]; InChIKey UKAUYVFTDYCKQA-GSVOUGTGSA-N; synonyms (2R)-2-azaniumyl-4-hydroxybutanoate; MetaCyc CPD-12255; ChEBI 143081; reaction: L-Homoserine => D-homoserine (rxn41923)
lesquerella oil (cpd23320): formula C57H102O8, charge 0, mass 914.0; SMILES CCCCC/C=C/C/C=C/CCCCCCCC(=O)OC(COC(=O)CCCCCCCCC/C=C\CC(O)CCCC)COC(=O)CCCCCCCCC/C=C\CC(O)CCCC; InChIKey FBZUXZVZNSKVIG-XQRICNAWSA-N; MetaCyc CPD-12263; reaction: 2 H2O + triglyceride estolide => 2 H+ + 2 ddca + lesquerella oil (rxn21620)
triglyceride estolide (cpd23321): formula C81H146O10, charge 0, mass 1278.0; SMILES CCCCC/C=C/C/C=C/CCCCCCCC(=O)OC(COC(=O)CCCCCCCCC/C=C\CC(CCCC)OC(=O)CCCCCCCCCCC)COC(=O)CCCCCCCCC/C=C\CC(CCCC)OC(=O)CCCCCCCCCCC; InChIKey RIKUIOFNVSXJKT-CDYUWLHDSA-N; MetaCyc CPD-12265; reaction: 2 H2O + triglyceride estolide => 2 H+ + 2 ddca + lesquerella oil (rxn21620)
UDP-N-acetylmuramoyl-L-alanyl-D-isglutaminyl-N6-(L-alanyl-L-alanyl)-L-lysyl-D-alanyl-D-alanine (cpd23323): formula C100H165N11O27P2, charge -2, mass 2015.0; SMILES CC(=O)N[C@H]1[C@H](O[C@H]2[C@H](O[C@H](C)C(=O)N[C@@H](C)C(=O)N[C@H](CCC(=O)N[C@@H](CCCCNC(=O)[C@H](C)NC(=O)[C@H](C)[NH3+])C(=O)N[C@H](C)C(=O)N[C@H](C)C(=O)[O-])C(N)=O)[C@@H](NC(C)=O)[C@@H](OP(=O)([O-])OP(=O)([O-])OC/C=C(/C)CC/C=C(/C)CC/C=C(/C)CC/C=C(/C)CC/C=C(/C)CC/C=C(/C)CC/C=C(/C)CC/C=C(/C)CC/C=C(\C)CC/C=C(\C)CCC=C(C)C)O[C@@H]2CO)O[C@H](CO)[C@@H](O)[C@@H]1O; InChIKey SPNUHDHMVZBORE-WMXZGDGASA-L; synonyms ditrans,octacis-undecaprenyldiphospho-N-acetylmuramoyl-L-alanyl-D-isglutaminyl-N6-(L-alanyl-L-alanyl)-L-lysyl-D-alanyl-D-alanine; ditrans,octacis-undecaprenyldiphospho-N-acetylmuramoyl-peptapeptide (E. faecalis); UDP-N-acetylmuramoyl-peptapeptide (E. faecalis); Und-PP-beta-D-GlcNAc-(1->4)-MurNAc-L-Ala-gamma-D-iGln-(N6-L-Ala-L-Ala)-L-Lys-D-Ala-D-Ala; beta-D-GlcNAc-(1->4)-MurNAc(oyl-L-Ala-gamma-D-iGln-(N6-L-Ala-L-Ala)-L-Lys-D-Ala-D-Ala)-PP-Und; MetaCyc CPD-12269; reaction: N-acetylmuramoyl-L-alanyl-D-isoglutaminyl-N6-(L-alanyl)-L-lysyl-D-alanyl-D-alanine-diphosphoundecaprenyl-N-acetylglucosamine + Charged-ALA-tRNAs <=> ALA-tRNAs + UDP-N-acetylmuramoyl-L-alanyl-D-isglutaminyl-N6-(L-alanyl-L-alanyl)-L-lysyl-D-alanyl-D-alanine (rxn21623)